Cofactors PorphyrinMetabolism in Plasmodium falciparum
Subsystem of Plata2010_P_falciparum_iTH366 (BioModels MODEL1007060000), a genome-scale metabolic model of Plasmodium falciparum. It holds 15 reactions and 9 genes.

- Glycine_C2H5NO2 + H_H + Succinyl CoA => 5 Amino 4 oxopentanoate + CO2_CO2 + CoA in the mitochondria. 5-aminolevulinate_synthase (EC 2.3.1.37), encoded by PFL2210w.
- Coproporphyrinogen III + 2 H_H + O2_O2 => 2 CO2_CO2 + 2 H2O_H2O + Protoporphyrinogen IX in the mitochondria. coproporphyrinogen_oxidase (EC 1.3.3.3), encoded by PF11_0436.
- 1.5 O2_O2 + Protoporphyrinogen IX => 3 H2O_H2O + Protoporphyrin_C34H32N4O4 in the mitochondria. protoporphyrinogen_oxidase (EC 1.3.3.4), encoded by PF10_0275.
- 3 Fumarate_C4H2O4 + Protoporphyrinogen IX => Protoporphyrin_C34H32N4O4 + 3 Succinate_C4H4O4 in the mitochondria. protoporphyrinogen_oxidase (EC 1.3.3.4), encoded by PF10_0275.
- Fe2_Fe + Protoporphyrin_C34H32N4O4 => 2 H_H + Protoheme_C34H30FeN4O4 in the apicoplast. ferrochelatase (EC 4.99.1.1), encoded by MAL13P1_326.
- Coproporphyrinogen III + 2 H_H + O2_O2 => 2 CO2_CO2 + 2 H2O_H2O + Protoporphyrinogen IX in the apicoplast. coproporphyrinogen_oxidase (EC 1.3.3.3), encoded by PF11_0436.
- H2O_H2O + 4 Porphobilinogen_C10H13N2O4 => Hydroxymethylbilane_C40H38N4O17 + 4 Ammonium_H4N in the apicoplast. hydroxymethylbilane_synthase (EC 2.5.1.61), encoded by PFL0480w.
- Hydroxymethylbilane_C40H38N4O17 => H2O_H2O + Uroporphyrinogen III in the apicoplast. uroporphyrinogen-III_synthase (EC 4.2.1.75), no gene assigned.
- 4 H_H + Uroporphyrinogen III => 4 CO2_CO2 + Coproporphyrinogen III in the apicoplast. Uroporphyrinogen_decarboxylase (EC 4.1.1.37), encoded by PFF0360w.
- 2 5 Amino 4 oxopentanoate => H_H + 2 H2O_H2O + Porphobilinogen_C10H13N2O4 in the apicoplast. porphobilinogen_synthase (EC 4.2.1.24), encoded by PF14_0381.
- GTP_C10H12N5O14P3 => 3 5 Cyclic GMP + Diphosphate_HO7P2 in the cytosol. guanylate_cyclase (EC 4.6.1.2), encoded by (MAL13P1_301) or (PF11_0395).
- Coproporphyrinogen III + 2 H_H + O2_O2 => 2 CO2_CO2 + 2 H2O_H2O + Protoporphyrinogen IX in the cytosol. coproporphyrinogen_oxidase (EC 1.3.3.3), encoded by PF11_0436.
- 1.5 O2_O2 + Protoporphyrinogen IX => 3 H2O_H2O + Protoporphyrin_C34H32N4O4 in the cytosol. protoporphyrinogen_oxidase (EC 1.3.3.4), encoded by PF10_0275.
- Fe2_Fe + Protoporphyrin_C34H32N4O4 => 2 H_H + Protoheme_C34H30FeN4O4 in the cytosol. ferrochelatase (EC 4.99.1.1), encoded by MAL13P1_326.
- 3 Fumarate_C4H2O4 + Protoporphyrinogen IX => Protoporphyrin_C34H32N4O4 + 3 Succinate_C4H4O4 in the cytosol. protoporphyrinogen_oxidase (EC 1.3.3.4), encoded by PF10_0275.